Pathway: thiamine diphosphate biosynthesis
Organism: Staphylococcus aureus (strain NCTC 8325 / PS 47)

Class: Cofactor biosynthesis

Member: Aminopyrimidine aminohydrolase, gene tenA (SAOUHSC_02331), UniProt Q2FWG0, EC 3.5.99.2
  4-amino-5-aminomethyl-2-methylpyrimidine + H2O = 4-amino-5-hydroxymethyl-2-methylpyrimidine + NH4(+) [RHEA:31799]
  thiamine + H2O = 5-(2-hydroxyethyl)-4-methylthiazole + 4-amino-5-hydroxymethyl-2-methylpyrimidine + H(+) [RHEA:17509]
  Function: Catalyzes an amino-pyrimidine hydrolysis reaction at the C5' of the pyrimidine moiety of thiamine compounds, a reaction that is part of a thiamine salvage pathway. Thus, catalyzes the conversion of 4-amino-5-aminomethyl-2-methylpyrimidine to 4-amino-5-hydroxymethyl-2-methylpyrimidine (HMP). Is also able to catalyze the hydrolytic cleavage of thiamine; however, this thiaminase activity may not be physiologically relevant. Therefore, is probably involved in the regeneration of the thiamine pyrimidine from thiamine degraded products present in the environment, rather than in thiamine degradation.
  Evidence for the pathway: by similarity
Member: Probable tRNA sulfurtransferase, gene thiI (SAOUHSC_01824), UniProt Q2FXL1, EC 2.8.1.4
  [ThiI sulfur-carrier protein]-S-sulfanyl-L-cysteine + a uridine in tRNA + 2 reduced [2Fe-2S]-[ferredoxin] + ATP + H(+) = [ThiI sulfur-carrier protein]-L-cysteine + a 4-thiouridine in tRNA + 2 oxidized [2Fe-2S]-[ferredoxin] + AMP + diphosphate [RHEA:24176]
  [ThiS sulfur-carrier protein]-C-terminal Gly-Gly-AMP + S-sulfanyl-L-cysteinyl-[cysteine desulfurase] + AH2 = [ThiS sulfur-carrier protein]-C-terminal-Gly-aminoethanethioate + L-cysteinyl-[cysteine desulfurase] + A + AMP + 2 H(+) [RHEA:43340]
  Location: Cytoplasm
  Evidence for the pathway: by sequence model

Sub-pathway: 4-methyl-5-(2-phosphoethyl)-thiazole from 5-(2-hydroxyethyl)-4-methylthiazole
Step 1 of 1: Hydroxyethylthiazole kinase, gene thiM (SAOUHSC_02329), UniProt Q2FWG2, EC 2.7.1.50
  5-(2-hydroxyethyl)-4-methylthiazole + ATP = 4-methyl-5-(2-phosphooxyethyl)-thiazole + ADP + H(+) [RHEA:24212]
  Cofactors: Mg(2+)
  Function: Catalyzes the phosphorylation of the hydroxyl group of 4-methyl-5-beta-hydroxyethylthiazole (THZ).
  Evidence for the pathway: by sequence model

Sub-pathway: thiamine phosphate from 4-amino-2-methyl-5-diphosphomethylpyrimidine and 4-methyl-5-(2-phosphoethyl)-thiazole
Step 1 of 1: Thiamine-phosphate synthase, gene thiE (SAOUHSC_02328), UniProt Q2FWG3, EC 2.5.1.3
  2-[(2R,5Z)-2-carboxy-4-methylthiazol-5(2H)-ylidene]ethyl phosphate + 4-amino-2-methyl-5-(diphosphooxymethyl)pyrimidine + 2 H(+) = thiamine phosphate + CO2 + diphosphate [RHEA:47844]
  2-(2-carboxy-4-methylthiazol-5-yl)ethyl phosphate + 4-amino-2-methyl-5-(diphosphooxymethyl)pyrimidine + 2 H(+) = thiamine phosphate + CO2 + diphosphate [RHEA:47848]
  4-methyl-5-(2-phosphooxyethyl)-thiazole + 4-amino-2-methyl-5-(diphosphooxymethyl)pyrimidine + H(+) = thiamine phosphate + diphosphate [RHEA:22328]
  Cofactors: Mg(2+)
  Function: Condenses 4-methyl-5-(beta-hydroxyethyl)thiazole monophosphate (THZ-P) and 2-methyl-4-amino-5-hydroxymethyl pyrimidine pyrophosphate (HMP-PP) to form thiamine monophosphate (TMP).
  Evidence for the pathway: by sequence model
